Organism: Yersinia pestis

Member: 7-cyano-7-deazaguanine synthase, gene queC (YPO3150), UniProt Q8ZC72, EC 6.3.4.20
  7-carboxy-7-carbaguanine + NH4(+) + 2 ATP => 7-cyano-7-carbaguanine + 2 AMP + 2 diphosphate + 2 H(+) [RHEA:27982]
  7-carboxy-7-carbaguanine + ATP + H(+) => 7-carboxyadenylyl-7-carbaguanine + diphosphate [RHEA:85175]
  7-carboxyadenylyl-7-carbaguanine + NH4(+) => 7-amido-7-carbaguanine + AMP + 2 H(+) [RHEA:85179]
  7-amido-7-carbaguanine + ATP => 7-iminomethyladenylyl-7-carbaguanine + diphosphate [RHEA:85183]
  7-iminomethyladenylyl-7-carbaguanine => 7-cyano-7-carbaguanine + AMP + H(+) [RHEA:85187]
  Cofactors: Zn(2+)
  Evidence for the pathway: by sequence model

Pathway: 7-cyano-7-deazaguanine biosynthesis (purine metabolism) in Yersinia pestis.
